salicylamide
Mus musculus, Comparative Toxicogenomics Database, MeSH C031060

Interactions in context:
- salicylamide inhibits the reaction [carbendazim results in increased expression of CYP1A1 protein] (PMID 27286660)
- [salicylamide co-treated with Glucose] binds to PPARA protein (PMID 18812576)
- salicylamide inhibits the reaction [Glucose inhibits the reaction [Palmitoyl Coenzyme A analog binds to PPARA protein]] (PMID 18812576)
- Mefenamic Acid inhibits the reaction [SULT1A1 protein results in increased sulfation of salicylamide] (PMID 11181495)
